SPHK1: pathway-derived functional interactions
Reactome functional interaction network. Organism: Homo sapiens.

SPHK1 acts on [catalysis] HRAS, KRAS, NRAS, RASA1.
SPHK1 inhibits (-) and is acted on by [activation, inhibition] ILF3, PRKRA.
SPHK1 is acted on by [activation, catalysis, same complex, shared input] EIF2AK2.
SPHK1 is acted on by [activation] ESR1, FCER1A, FCER1G, IGHE, LYN, MS4A2, PDGFB, PDGFRB, PLCG1, SYK.
SPHK1 is acted on by [catalysis] PRKCA, PRKCB, PRKCD, PRKCG, PRKCZ.
SPHK1 is acted on by [expression control] E2F1, EP300, FOSL2, MYC, SPI1, TFAP2A.
SPHK1 is functionally linked, without direction, to [same complex, shared input] CCT2, CCT3, CCT4, CCT5, CCT6A, CCT7, CCT8, ITGAV, ITGB3, PECAM1, TCP1.
SPHK1 is functionally linked, without direction, to [same reaction] ADAR, CENPS, CENPX, DNAJC3, DUS2, FAAP100, FAAP20, FAAP24, FANCA, FANCB, FANCC, FANCE, FANCF, FANCG, FANCL, FANCM, HSPA1B, HSPA8, NCK1, NPM1, STAT1, STAT3, TARBP2.